A mathematical model

Compartments: intracellular; extracellular

Species
- 5-Phospho-alpha-D-ribose 1-diphosphate [intracellular]: symbol C00119
- D-Glyceraldehyde 3-phosphate [intracellular]: symbol C00118
- D-Ribose 5-phosphate [intracellular]: symbol C00117
- Coproporphyrinogen III [intracellular]: symbol C03263
- Glycerol [intracellular]: symbol C00116
- (3S)-3-Hydroxyacyl-CoA [intracellular]: symbol C00640
- D-Glycerate [intracellular]: symbol C00258
- D-Gluconic acid [intracellular]: symbol C00257
- (R)-Lactate [intracellular]: symbol C00256
- 5-Amino-6-(5'-phosphoribitylamino)uracil [intracellular]: symbol C04454
- (R)-S-Lactoylglutathione [intracellular]: symbol C03451
- 1,4-Dihydroxy-2-naphthoate [intracellular]: symbol C03657
- Folate [intracellular]: symbol C00504
- Chorismate [intracellular]: symbol C00251
- Prephenate [intracellular]: symbol C00254
- Riboflavin [intracellular]: symbol C00255
- 2,3,4,5-Tetrahydrodipicolinate [intracellular]: symbol C03972
- Nicotinate [intracellular]: symbol C00253
- L-2-Amino-6-oxoheptanedioate [intracellular]: symbol C03871
- Glycerone phosphate [intracellular]: symbol C00111
- CDP [intracellular]: symbol C00112
- 3-Methylcrotonyl-CoA [intracellular]: symbol C03069
- N6-(1,2-Dicarboxyethyl)-AMP [intracellular]: symbol C03794
- L-Cysteate [intracellular]: symbol C00506
- Dipeptide [intracellular]: symbol C00107
- Uracil [intracellular]: symbol C00106
- 2-Oxobutanoate [intracellular]: symbol C00109
- N-(5-Phospho-D-ribosyl)anthranilate [intracellular]: symbol C04302
- Anthranilate [intracellular]: symbol C00108
- D-Glucose 1-phosphate [intracellular]: symbol C00103
- UMP [intracellular]: symbol C00105
- IDP [intracellular]: symbol C00104
- 3-Methyl-2-oxopentanoate [intracellular]: symbol C03465
- Lipoamide [intracellular]: symbol C00248
- 2-Dehydro-3-deoxy-6-phospho-D-gluconate [intracellular]: symbol C04442
- Hexadecanoic acid [intracellular]: symbol C00249
- 2-Methylprop-2-enoyl-CoA [intracellular]: symbol C03460
- Phenylacetic acid [intracellular]: symbol C07086
- 2-(Formamido)-N1-(5'-phosphoribosyl)acetamidine [intracellular]: symbol C04640
- Phosphonate (E) [extracellular]: symbol CE06701
- Guanine [intracellular]: symbol C00242
- Nitrate [intracellular]: symbol C00244
- Propanoyl-CoA [intracellular]: symbol C00100
- Tetrahydrofolate [intracellular]: symbol C00101
- Xanthosine 5'-phosphate [intracellular]: symbol C00655
- trans-2,3-Dehydroacyl-CoA [intracellular]: symbol C00658
- Reduced ferredoxin [intracellular]: symbol C00138
- 6,7-Dimethyl-8-(1-D-ribityl)lumazine [intracellular]: symbol C04332
- L-Glutamyl 5-phosphate [intracellular]: symbol C03287
- Butanoyl-CoA [intracellular]: symbol C00136
- L-Histidine [intracellular]: symbol C00135
- Oxidized ferredoxin [intracellular]: symbol C00139
- 2,3-Bis-O-(geranylgeranyl)glycerol 1-phosphate [intracellular]: symbol C04638
- dCMP [intracellular]: symbol C00239
- Potassium [intracellular]: symbol C00238
- 3-Phospho-D-glyceroyl phosphate [intracellular]: symbol C00236
- Dimethylallyl diphosphate [intracellular]: symbol C00235
- 10-Formyltetrahydrofolate [intracellular]: symbol C00234
- 5-Formyltetrahydrofolate [intracellular]: symbol C03479
- Succinate semialdehyde [intracellular]: symbol C00232
- (R)-Pantoate [intracellular]: symbol C00522
- 4-Methyl-2-oxopentanoate [intracellular]: symbol C00233
- Deoxyuridine [intracellular]: symbol C00526
- 4-Phospho-L-aspartate [intracellular]: symbol C03082
- IMP [intracellular]: symbol C00130
- Glycerol 1-phosphate [intracellular]: symbol C00623
- N-Acetyl-L-glutamate [intracellular]: symbol C00624
- Putrescine [intracellular]: symbol C00134
- Dihydropteroate [intracellular]: symbol C00921
- dATP [intracellular]: symbol C00131
- D-Ribose 1-phosphate [intracellular]: symbol C00620
- Ferricytochrome c [intracellular]: symbol C00125
- D-Galactose [intracellular]: symbol C00124
- Ferrocytochrome c [intracellular]: symbol C00126
- Isopentenyl diphosphate [intracellular]: symbol C00129
- N-Succinyl-LL-2,6-diaminoheptanedioate [intracellular]: symbol C04421
- Acetyl phosphate [intracellular]: symbol C00227
- S-(2-Methylpropanoyl)-dihydrolipoamide [intracellular]: symbol C04424
- Acyl-carrier protein [intracellular]: symbol C00229
- Adenylylsulfate [intracellular]: symbol C00224
- Aminoimidazole ribotide [intracellular]: symbol C03373
- Nitric oxide [intracellular]: symbol C00533
- 3-Oxopropanoate [intracellular]: symbol C00222
- (R)-Lactaldehyde [intracellular]: symbol C00937
- Triphosphate [intracellular]: symbol C00536
- 6-Pyruvoyltetrahydropterin [intracellular]: symbol C03684
- Shikimate 3-phosphate [intracellular]: symbol C03175
- 4-Methyl-5-(2-phosphoethyl)-thiazole [intracellular]: symbol C04327
- 4-Guanidinobutanamide [intracellular]: symbol C03078
- D-Mannose 1-phosphate [intracellular]: symbol C00636
- 2-Methylpropanoyl-CoA [intracellular]: symbol C00630
- Biotin [intracellular]: symbol C00120
- D-Ribose [intracellular]: symbol C00121
- Porphobilinogen [intracellular]: symbol C00931
- 2-Phospho-D-glycerate [intracellular]: symbol C00631
- Fumarate [intracellular]: symbol C00122
- L-Leucine [intracellular]: symbol C00123
- Thymidine [intracellular]: symbol C00214
- L-Isoleucine [intracellular]: symbol C00407
- Adenosine [intracellular]: symbol C00212
- Sarcosine [intracellular]: symbol C00213
- Pyrophosphate [intracellular]: symbol C00013
- 3-Isopropylmalate [intracellular]: symbol C04411
- CoA [intracellular]: symbol C00010
- CO2 [intracellular]: symbol C00011
- 5'-Phosphoribosylglycinamide [intracellular]: symbol C03838
- 4-Amino-2-methyl-5-phosphomethylpyrimidine [intracellular]: symbol C04556
- Reduced flavoprotein [intracellular]: symbol C03024
- 2-Succinylbenzoyl-CoA [intracellular]: symbol C03160
- 2-Dehydro-3-deoxy-D-arabino-heptonate 7-phosphate [intracellular]: symbol C04691
- Phenylacetaldehyde [intracellular]: symbol C00601
- Oxidized flavoprotein [intracellular]: symbol C03161
- Indole-3-acetamide [intracellular]: symbol C02693
- L-Methionyl-tRNA [intracellular]: symbol C02430
- FAD [intracellular]: symbol C00016
- Tetradecanoyl-CoA [intracellular]: symbol C02593
- UDP [intracellular]: symbol C00015
- NH3 [intracellular]: symbol C00014
- Adenosine-GDP-cobinamide [intracellular]: symbol C06510
- S-Adenosyl-L-methionine [intracellular]: symbol C00019
- (R)-Mevalonate [intracellular]: symbol C00418
- Adenosyl cobinamide phosphate [intracellular]: symbol C06509
- Adenosyl cobinamide [intracellular]: symbol C06508
- Phosphonate [intracellular]: symbol C06701
- 2-Dehydro-3-deoxy-D-gluconate [intracellular]: symbol C00204
- Cob(I)yrinate a,c diamide [intracellular]: symbol C06505
- Glycerol 1-phosphate (E) [extracellular]: symbol CE00623
- dADP [intracellular]: symbol C00206
- Cob(II)yrinate a,c diamide [intracellular]: symbol C06504
- Adenosyl cobyrinate hexaamide [intracellular]: symbol C06507
- H2O [intracellular]: symbol C00001
- ATP [intracellular]: symbol C00002
- Adenosyl cobyrinate a,c diamide [intracellular]: symbol C06506
- Oxalate [intracellular]: symbol C00209
- L-Glutamyl-tRNA(Gln) [intracellular]: symbol C06112
- Dihydrofolate [intracellular]: symbol C00415
- L-Aspartyl-tRNA(Asn) [intracellular]: symbol C06113
- cis-Aconitate [intracellular]: symbol C00417
- 3-Hydroxy-3-methyl-2-oxobutanoic acid [intracellular]: symbol C04181
- NADH [intracellular]: symbol C00004
- UDP-D-galacturonate [intracellular]: symbol C00617
- NAD+ [intracellular]: symbol C00003
- (2S,3S)-3-Hydroxy-2-methylbutanoyl-CoA [intracellular]: symbol C04405
- NADP+ [intracellular]: symbol C00006
- NADPH [intracellular]: symbol C00005
- Presqualene diphosphate [intracellular]: symbol C03428
- Prephytoene diphosphate [intracellular]: symbol C03427
- ADP [intracellular]: symbol C00008
- Oxygen [intracellular]: symbol C00007
- Orthophosphate [intracellular]: symbol C00009
- Ferrichrome [intracellular]: symbol C06228
- Glycyl-tRNA(Gly) [intracellular]: symbol C02412
- 2-Amino-3,7-dideoxy-D-threo-hept-6-ulosonic acid [intracellular]: symbol C16850
- S-Sulfo-L-cysteine [intracellular]: symbol C05824
- 2,5-Diaminopyrimidine nucleoside triphosphate [intracellular]: symbol C05923
- Molybdopterin [intracellular]: symbol C05924
- Formamidopyrimidine nucleoside triphosphate [intracellular]: symbol C05922
- Benzoylsuccinyl-CoA [intracellular]: symbol C09820
- Dihydroneopterin phosphate [intracellular]: symbol C05925
- Glycerol (E) [extracellular]: symbol CE00116
- 1-(5'-Phosphoribosyl)-5-amino-4-imidazolecarboxamide [intracellular]: symbol C04677
- L-Threonine O-3-phosphate [intracellular]: symbol C12147
- (R)-3-Hydroxy-3-methyl-2-oxobutanoate [intracellular]: symbol C06237
- 2-Succinyl-6-hydroxy-2,4-cyclohexadiene-1-carboxylate [intracellular]: symbol C05817
- 2-Demethylmenaquinone [intracellular]: symbol C05818
- Formylkynurenine [intracellular]: symbol C02406
- Menaquinol [intracellular]: symbol C05819
- Folate (E) [extracellular]: symbol CE00504
- Uracil (E) [extracellular]: symbol CE00106
- (Hydroxymethylphenyl)succinyl-CoA [intracellular]: symbol C09819
- Dipeptide (E) [extracellular]: symbol CE00107
- N-Methylhydantoin [intracellular]: symbol C02565
- D-erythro-1-(Imidazol-4-yl)glycerol 3-phosphate [intracellular]: symbol C04666
- 6-Deoxy-5-ketofructose 1-phosphate [intracellular]: symbol C16848
- sn-3-O-(Geranylgeranyl)glycerol 1-phosphate [intracellular]: symbol C04590
- L-Cysteinyl-tRNA(Cys) [intracellular]: symbol C03125
- Glycine (E) [extracellular]: symbol CE00037
- Zinc (E) [extracellular]: symbol CE00038
- L-Histidine (E) [extracellular]: symbol CE00135
- L-Aspartate 4-semialdehyde [intracellular]: symbol C00441
- alpha-D-Galactose 1-phosphate [intracellular]: symbol C00446
- 5,10-Methenyltetrahydrofolate [intracellular]: symbol C00445
- trans,trans-Farnesyl diphosphate [intracellular]: symbol C00448
- Pantothenate (E) [extracellular]: symbol CE00864
- Magnesium [intracellular]: symbol C00305
- D-Glucose (E) [extracellular]: symbol CE00031
- Manganese (E) [extracellular]: symbol CE00034
- L-Isoleucyl-tRNA(Ile) [intracellular]: symbol C03127
- Acetate (E) [extracellular]: symbol CE00033
- ADPribose [intracellular]: symbol C00301
- Creatine [intracellular]: symbol C00300
- trans-Dec-2-enoyl-CoA [intracellular]: symbol C05275
- Dimethylbenzimidazole [intracellular]: symbol C03114
- trans-Oct-2-enoyl-CoA [intracellular]: symbol C05276
- L-Glutamate (E) [extracellular]: symbol CE00025
- trans-Tetradec-2-enoyl-CoA [intracellular]: symbol C05273
- Decanoyl-CoA [intracellular]: symbol C05274
- trans-Hex-2-enoyl-CoA [intracellular]: symbol C05271
- L-Leucine (E) [extracellular]: symbol CE00123
- trans-Hexadec-2-enoyl-CoA [intracellular]: symbol C05272
- D-Galactose (E) [extracellular]: symbol CE00124
- Hexanoyl-CoA [intracellular]: symbol C05270
- (R)-3-Hydroxy-3-methyl-2-oxopentanoate [intracellular]: symbol C14463
- Nicotinamide D-ribonucleotide [intracellular]: symbol C00455
- Fumarate (E) [extracellular]: symbol CE00122
- D-Ribose (E) [extracellular]: symbol CE00121
- Biotin (E) [extracellular]: symbol CE00120
- dTTP [intracellular]: symbol C00459
- Melatonin [intracellular]: symbol C01598
- dCTP [intracellular]: symbol C00458
- Iron (E) [extracellular]: symbol CE00023
- Pyruvate (E) [extracellular]: symbol CE00022
- Isocitrate [intracellular]: symbol C00311
- NH3 (E) [extracellular]: symbol CE00014
- Cobalt-dihydro-precorrin 6 [intracellular]: symbol C11543
- Cobalt-precorrin 6 [intracellular]: symbol C11542
- Cobalt-precorrin 8 [intracellular]: symbol C11545
- Thiosulfate [intracellular]: symbol C00320
- Citrate (E) [extracellular]: symbol CE00158
- L-Asparagine (E) [extracellular]: symbol CE00152
- Molybdenum (E) [extracellular]: symbol CE00150
- Cobalt-precorrin 4 [intracellular]: symbol C11540
- Cobalt-precorrin 5 [intracellular]: symbol C11541
- (S)-1-Pyrroline-5-carboxylate [intracellular]: symbol C03912
- L-Citrulline [intracellular]: symbol C00327
- L-Kynurenine [intracellular]: symbol C00328
- CO2 (E) [extracellular]: symbol CE00011
- Cobalt-precorrin 2 [intracellular]: symbol C11538
- Orthophosphate (E) [extracellular]: symbol CE00009
- Acetoacetyl-CoA [intracellular]: symbol C00332
- 4-Amino-5-hydroxymethyl-2-methylpyrimidine [intracellular]: symbol C01279
- 3, 4-Dihydroxy-2-butanone 4-phosphate [intracellular]: symbol C15556
- Oxygen (E) [extracellular]: symbol CE00007
- Deoxyguanosine [intracellular]: symbol C00330
- 5-Aminolevulinate [intracellular]: symbol C00430
- (S)-Malate (E) [extracellular]: symbol CE00149
- Adenine (E) [extracellular]: symbol CE00147
- L-Proline (E) [extracellular]: symbol CE00148
- Cobalt-precorrin 3 [intracellular]: symbol C11539
- N-Carbamoyl-L-aspartate [intracellular]: symbol C00438
- N-Acetylornithine [intracellular]: symbol C00437
- 4-Aminobutanoate [intracellular]: symbol C00334
- H2O (E) [extracellular]: symbol CE00001
- (S)-Dihydroorotate [intracellular]: symbol C00337
- Thymine (E) [extracellular]: symbol CE00178
- Arsenite [intracellular]: symbol C06697
- alpha,alpha'-Trehalose 6-phosphate [intracellular]: symbol C00689
- Tyramine [intracellular]: symbol C00483
- 3'-AMP [intracellular]: symbol C01367
- Geranyl diphosphate [intracellular]: symbol C00341
- 5-O-(1-Carboxyvinyl)-3-phosphoshikimate [intracellular]: symbol C01269
- Methylglyoxal [intracellular]: symbol C00546
- 5-Amino-6-(5'-phosphoribosylamino)uracil [intracellular]: symbol C01268
- (R)-5-Phosphomevalonate [intracellular]: symbol C01107
- Oxidized thioredoxin [intracellular]: symbol C00343
- Thioredoxin [intracellular]: symbol C00342
- Cystathionine [intracellular]: symbol C00542
- Orotidine 5'-phosphate [intracellular]: symbol C01103
- L-Phenylalanine (E) [extracellular]: symbol CE00079
- L-Histidinol phosphate [intracellular]: symbol C01100
- Guanosine 3'-diphosphate 5'-triphosphate [intracellular]: symbol C04494
- L-Ornithine (E) [extracellular]: symbol CE00077
- L-Tryptophan (E) [extracellular]: symbol CE00078
- O-Phospho-L-homoserine [intracellular]: symbol C01102
- Deoxy-ribose 1-phosphate [intracellular]: symbol C03496
- 6-Phospho-D-gluconate [intracellular]: symbol C00345
- L-Methionine (E) [extracellular]: symbol CE00073
- 3-(Imidazol-4-yl)-2-oxopropyl phosphate [intracellular]: symbol C01267
- Formamide [intracellular]: symbol C00488
- D-4'-Phosphopantothenate [intracellular]: symbol C03492
- meso-2,6-Diaminoheptanedioate [intracellular]: symbol C00680
- Copper (E) [extracellular]: symbol CE00070
- (R)-4'-Phosphopantothenoyl-L-cysteine [intracellular]: symbol C04352
- 2-trans-Dodecenoyl-CoA [intracellular]: symbol C03221
- Cobalt (E) [extracellular]: symbol CE00175
- (S)-2-Methyl-3-oxopropanoyl-CoA [intracellular]: symbol C00683
- Shikimate [intracellular]: symbol C00493
- Cl- [intracellular]: symbol C00698
- L-Cystine [intracellular]: symbol C00491
- 5-(5-Phospho-D-ribosylaminoformimino)-1-(5-phosphoribosyl)- [intracellular]: symbol C04896
- 2-Amino-4-hydroxy-6-(erythro-1,2,3-trihydroxypropyl) [intracellular]: symbol C04895
- D-Fructose 1,6-bisphosphate [intracellular]: symbol C00354
- Deoxyadenosine [intracellular]: symbol C00559
- Geranylgeranyl diphosphate [intracellular]: symbol C00353
- D-Glucosamine 6-phosphate [intracellular]: symbol C00352
- 1-(5-Phospho-D-ribosyl)-5-amino-4-imidazolecarboxylate [intracellular]: symbol C04751
- Thiamine biosynthesis intermediate 3 [intracellular]: symbol C15812
- 2-Methyl-4-amino-5-hydroxymethylpyrimidine diphosphate [intracellular]: symbol C04752
- Thiamine biosynthesis intermediate 4 [intracellular]: symbol C15813
- Phosphatidylethanolamine [intracellular]: symbol C00350
- Thiamine biosynthesis intermediate 5 [intracellular]: symbol C15814
- C15815 [intracellular]
- 2-Hydroxybutane-1,2,4-tricarboxylate [intracellular]: symbol C01251
- L-Glutamine (E) [extracellular]: symbol CE00064
- N-Acetyl-L-glutamate 5-semialdehyde [intracellular]: symbol C01250
- L-Serine (E) [extracellular]: symbol CE00065
- N-Acetyl-D-glucosamine 6-phosphate [intracellular]: symbol C00357
- L-Arginine (E) [extracellular]: symbol CE00062
- 2,3-Di-O-phytanyl-sn-glycerol [intracellular]: symbol C13863
- 5-Methyltetrahydropteroyltri-L-glutamate [intracellular]: symbol C04489
- Ferrichrome (E) [extracellular]: symbol CE06228
- (S)-3-Hydroxy-3-methylglutaryl-CoA [intracellular]: symbol C00356
- FADH2 [intracellular]: symbol C01352
- alpha-D-Glucose 6-phosphate [intracellular]: symbol C00668
- Indole [intracellular]: symbol C00463
- Iminoglycine [intracellular]: symbol C15809
- LL-2,6-Diaminoheptanedioate [intracellular]: symbol C00666
- dUTP [intracellular]: symbol C00460
- D-Fructose 2,6-bisphosphate [intracellular]: symbol C00665
- Formate (E) [extracellular]: symbol CE00058
- dGDP [intracellular]: symbol C00361
- Sulfate (E) [extracellular]: symbol CE00059
- (3S)-Citryl-CoA [intracellular]: symbol C00566
- dAMP [intracellular]: symbol C00360
- dTDP [intracellular]: symbol C00363
- 4-Aminobenzoate [intracellular]: symbol C00568
- dGMP [intracellular]: symbol C00362
- dUMP [intracellular]: symbol C00365
- dTMP [intracellular]: symbol C00364
- S-Aminomethyldihydrolipoylprotein [intracellular]: symbol C01242
- 2-Methylbut-2-enoyl-CoA [intracellular]: symbol C03345
- 2-Methylacetoacetyl-CoA [intracellular]: symbol C03344
- L-2,3-Dihydrodipicolinate [intracellular]: symbol C03340
- Ethanol [intracellular]: symbol C00469
- 3-Phospho-D-Glycerate (E) [extracellular]: symbol CE00197
- 5'-Phosphoribosyl-N-formylglycinamide [intracellular]: symbol C04376
- Cobamide coenzyme (E) [extracellular]: symbol CE00194
- Cytidine [intracellular]: symbol C00475
- 2-Amino-4-hydroxy-6-(D-erythro-1,2,3-trihydroxypropyl)-7,8- [intracellular]: symbol C04874
- 5'-Deoxyadenosine [intracellular]: symbol C05198
- L-Aspartate (E) [extracellular]: symbol CE00049
- D-Glyceraldehyde [intracellular]: symbol C00577
- L-Lysine (E) [extracellular]: symbol CE00047
- 3',5'-Cyclic AMP [intracellular]: symbol C00575
- Retinal [intracellular]: symbol C00376
- Dihydrolipoamide [intracellular]: symbol C00579
- L-Alanine (E) [extracellular]: symbol CE00041
- N1-(5-Phospho-alpha-D-ribosyl)-5,6-dimethylbenzimidazole [intracellular]: symbol C04778
- Thiamin [intracellular]: symbol C00378
- all-trans-Hexaprenyl diphosphate [intracellular]: symbol C01230
- N-Succinyl-2-L-amino-6-oxoheptanedioate [intracellular]: symbol C04462
- Succinate (E) [extracellular]: symbol CE00042
- 2-Deoxy-D-ribose 1-phosphate [intracellular]: symbol C00672
- 2-Deoxy-D-ribose 5-phosphate [intracellular]: symbol C00673
- L-Threonine (E) [extracellular]: symbol CE00188
- 3-Methylglutaconyl-CoA [intracellular]: symbol C03231
- 3-Phosphonooxypyruvate [intracellular]: symbol C03232
- L-Valine (E) [extracellular]: symbol CE00183
- Betaine (E) [extracellular]: symbol CE00719
- Hydrogen (E) [extracellular]: symbol CE00282
- Cl- (E) [extracellular]: symbol CE00698
- Cadmium [intracellular]: symbol C01413
- Pantetheine 4'-phosphate [intracellular]: symbol C01134
- (R)-2-Methyl-3-oxopropanoyl-CoA [intracellular]: symbol C01213
- N-(5'-Phospho-D-1'-ribulosylformimino)-5-amino-1-(5''-phospho-D- [intracellular]: symbol C04916
- L-Histidinal [intracellular]: symbol C01929
- Inosine (E) [extracellular]: symbol CE00294
- Apoprotein [intracellular]: symbol C16240
- Deoxycytidine (E) [extracellular]: symbol CE00881
- (S)-3-Hydroxybutanoyl-CoA [intracellular]: symbol C01144
- Cytosine [intracellular]: symbol C00380
- Guanosine [intracellular]: symbol C00387
- Xanthine [intracellular]: symbol C00385
- Uridine (E) [extracellular]: symbol CE00299
- O-Phospho-L-serine [intracellular]: symbol C01005
- Sodium [intracellular]: symbol C01330
- H+ (E) [extracellular]: symbol CE00080
- L-Tyrosine (E) [extracellular]: symbol CE00082
- 1-(5'-Phosphoribosyl)-5-formamido-4-imidazolecarboxamide [intracellular]: symbol C04734
- O-Succinyl-L-homoserine [intracellular]: symbol C01118
- Octanoyl-CoA [intracellular]: symbol C01944
- 4-(1-D-Ribitylamino)-5-amino-2,6-dihydroxypyrimidine [intracellular]: symbol C04732
- Deoxyribose [intracellular]: symbol C01801
- 1-(5'-Phosphoribosyl)-5-amino-4-(N-succinocarboxamide)-imidazole [intracellular]: symbol C04823
- dIDP [intracellular]: symbol C01344
- Hydroxymethylbilane [intracellular]: symbol C01024
- Sodium (E) [extracellular]: symbol CE01330
- cis-2,3-Dehydroacyl-CoA [intracellular]: symbol C01122
- Oligopeptide (E) [extracellular]: symbol CE00098
- L-Cysteine (E) [extracellular]: symbol CE00097
- all-trans-Heptaprenyl diphosphate [intracellular]: symbol C04216
- all-trans-Pentaprenyl diphosphate [intracellular]: symbol C04217
- L-Lysyl-tRNA [intracellular]: symbol C01931
- Tetrahydrofolyl-[Glu](2) [intracellular]: symbol C09332
- dITP [intracellular]: symbol C01345
- dUDP [intracellular]: symbol C01346
- beta-D-Glucose 6-phosphate [intracellular]: symbol C01172
- Cytosine (E) [extracellular]: symbol CE00380
- 3-(4-Hydroxyphenyl)pyruvate [intracellular]: symbol C01179
- 2-Methylbutanoyl-CoA [intracellular]: symbol C01033
- 4-Guanidinobutanoate [intracellular]: symbol C01035
- L-Threonyl-tRNA(Thr) [intracellular]: symbol C02992
- L-Arginyl-tRNA(Arg) [intracellular]: symbol C02163
- Guanine (E) [extracellular]: symbol CE00242
- (S)-3-Hydroxyhexadecanoyl-CoA [intracellular]: symbol C05258
- Nitrate (E) [extracellular]: symbol CE00244
- 3-Oxopalmitoyl-CoA [intracellular]: symbol C05259
- Hexadecanoic acid (E) [extracellular]: symbol CE00249
- Thiocysteine [intracellular]: symbol C01962
- L-Prolyl-tRNA(Pro) [intracellular]: symbol C02702
- Guanosine (E) [extracellular]: symbol CE00387
- Nicotinate D-ribonucleotide [intracellular]: symbol C01185
- 2-Amino-7,8-dihydro-4-hydroxy-6-(diphosphooxymethyl)pteridine [intracellular]: symbol C04807
- N-Carbamoylsarcosine [intracellular]: symbol C01043
- D-Ribulose 1,5-bisphosphate [intracellular]: symbol C01182
- L-Histidyl-tRNA(His) [intracellular]: symbol C02988
- (R)-Lactate (E) [extracellular]: symbol CE00256
- 3-Oxohexanoyl-CoA [intracellular]: symbol C05269
- (S)-Hydroxyhexanoyl-CoA [intracellular]: symbol C05268
- 3-Oxooctanoyl-CoA [intracellular]: symbol C05267
- L-Aspartyl-tRNA(Asp) [intracellular]: symbol C02984
- Carbamate [intracellular]: symbol C01563
- (S)-Hydroxyoctanoyl-CoA [intracellular]: symbol C05266
- 3-Oxodecanoyl-CoA [intracellular]: symbol C05265
- (S)-Hydroxydecanoyl-CoA [intracellular]: symbol C05264
- L-Glutamyl-tRNA(Glu) [intracellular]: symbol C02987
- 3-Oxododecanoyl-CoA [intracellular]: symbol C05263
- (S)-3-Hydroxydodecanoyl-CoA [intracellular]: symbol C05262
- 3-Oxotetradecanoyl-CoA [intracellular]: symbol C05261
- (S)-3-Hydroxytetradecanoyl-CoA [intracellular]: symbol C05260
- 4-Ketofructose-1,6-bisphosphate [intracellular]: symbol C90006
- Creatinine [intracellular]: symbol C00791
- D-Ribose 1,5-bisphosphate [intracellular]: symbol C01151
- Sodium (pmf associated) [intracellular]: symbol C90004
- Uroporphyrinogen III [intracellular]: symbol C01051
- Hypoxanthine (E) [extracellular]: symbol CE00262
- zeta-Carotene [intracellular]: symbol C05430
- Neurosporene [intracellular]: symbol C05431
- H+ (pmf associated) [intracellular]: symbol C90000
- Photon [intracellular]: symbol C90001
- Lycopene [intracellular]: symbol C05432
- Protein N6-(lipoyl)lysine [intracellular]: symbol C16237
- Dihydrolipoylprotein [intracellular]: symbol C02972
- Lipoyl-AMP [intracellular]: symbol C16238
- gamma-Carotene [intracellular]: symbol C05435
- BM: Amino acids (OD ml) [intracellular]: symbol CM00005
- Lipoyl-[acp] [intracellular]: symbol C16239
- BM: S-layer glyco (OD ml) [intracellular]: symbol CM00002
- BM: Lipids (OD ml) [intracellular]: symbol CM00009
- Glycolaldehyde (E) [extracellular]: symbol CE00266
- BM: Cofactors (OD ml) [intracellular]: symbol CM00008
- BM: RNA (OD ml) [intracellular]: symbol CM00007
- BM: DNA (OD ml) [intracellular]: symbol CM00006
- Oxalosuccinate [intracellular]: symbol C05379
- Biomass (OD ml) [intracellular]: symbol CM00001
- 6-Deoxy-5-ketomannitol-1-phosphate [intracellular]: symbol C90019
- L-Glutamate 5-semialdehyde [intracellular]: symbol C01165
- Hydroxypyruvaldehyde 3-P [intracellular]: symbol C90017
- Compound I [intracellular]: symbol C90018
- Halocyanin (reduced) [intracellular]: symbol C90015
- Isopentenyl phosphate [intracellular]: symbol C90016
- Protoporphyrin [intracellular]: symbol C02191
- Halocyanin (oxidized) [intracellular]: symbol C90014
- L-Cystathionine [intracellular]: symbol C02291
- Molybdenum cofactor [intracellular]: symbol C90011
- MoCo dinucleotide (Guanine) [intracellular]: symbol C90012
- 2-Amino-4-hydroxy-6-hydroxymethyl-7,8-dihydropteridine [intracellular]: symbol C01300
- Cyclic pyranopterin monophosphate [intracellular]: symbol C90010
- Lauroyl-CoA [intracellular]: symbol C01832
- 2,5-Diamino-6-hydroxy-4-(5'-phosphoribosylamino)-pyrimidine [intracellular]: symbol C01304
- 1-(2-Carboxyphenylamino)-1'-deoxy-D-ribulose 5'-phosphate [intracellular]: symbol C01302
- Thiamin (E) [extracellular]: symbol CE00378
- tRNA(Tyr) [intracellular]: symbol C00787
- BM: Salts (OD ml) [intracellular]: symbol CM00010
- L-Tyrosyl-tRNA(Tyr) [intracellular]: symbol C02839
- BM: Energy (OD ml) [intracellular]: symbol CM00012
- Oxalate (E) [extracellular]: symbol CE00209
- L-Aspartate [intracellular]: symbol C00049
- Precorrin 2 [intracellular]: symbol C02463
- L-Lysine [intracellular]: symbol C00047
- Glyoxylate [intracellular]: symbol C00048
- Sirohydrochlorin [intracellular]: symbol C05778
- L-Valine [intracellular]: symbol C00183
- L-Threonine [intracellular]: symbol C00188
- 2-(alpha-Hydroxyethyl)thiamine diphosphate [intracellular]: symbol C05125
- Crotonoyl-CoA [intracellular]: symbol C00877
- Cobyrinate [intracellular]: symbol C05773
- Phytofluene [intracellular]: symbol C05414
- Protoporphyrinogen IX [intracellular]: symbol C01079
- Phytoene [intracellular]: symbol C05413
- 1-Aminopropan-2-ol [intracellular]: symbol C05771
- O-Acetyl-L-homoserine [intracellular]: symbol C01077
- Pyridine-2,3-dicarboxylate [intracellular]: symbol C03722
- Vitamin B12 [intracellular]: symbol C05776
- O-Acetyl-L-serine [intracellular]: symbol C00979
- alpha-Ribazole [intracellular]: symbol C05775
- L-Isoleucine (E) [extracellular]: symbol CE00407
- GTP [intracellular]: symbol C00044
- Phosphoribosyl-AMP [intracellular]: symbol C02741
- Succinate [intracellular]: symbol C00042
- D-erythro-3-Methylmalate [intracellular]: symbol C06032
- L-Alanine [intracellular]: symbol C00041
- Deoxyinosine [intracellular]: symbol C05512
- Iminoaspartate [intracellular]: symbol C05840
- L-Valyl-tRNA(Val) [intracellular]: symbol C02554
- L-Seryl-tRNA(Ser) [intracellular]: symbol C02553
- Nicotinate D-ribonucleoside [intracellular]: symbol C05841
- Adenosine-GDP-Cobinamide (E) [extracellular]: symbol CE06510
- 3-Sulfopyruvate [intracellular]: symbol C05528
- Formate [intracellular]: symbol C00058
- Sulfate [intracellular]: symbol C00059
- Adenosine (E) [extracellular]: symbol CE00212
- Cobamide coenzyme [intracellular]: symbol C00194
- Pantothenate [intracellular]: symbol C00864
- Magnesium protoporphyrin [intracellular]: symbol C03516
- Thymidine (E) [extracellular]: symbol CE00214
- Propinol adenylate [intracellular]: symbol C05983
- 3-Phospho-D-glycerate [intracellular]: symbol C00197
- Phytyl diphosphate [intracellular]: symbol C05427
- D-Glucono-1,5-lactone [intracellular]: symbol C00198
- (R)-2,3-Dihydroxy-3-methylbutanoate [intracellular]: symbol C04272
- 3-Hydroxybutanoyl-CoA [intracellular]: symbol C05116
- D-Ribulose 5-phosphate [intracellular]: symbol C00199
- L-Tryptophanyl-tRNA(Trp) [intracellular]: symbol C03512
- S-(3-Methylbutanoyl)-dihydrolipoamide [intracellular]: symbol C05119
- L-Phenylalanyl-tRNA(Phe) [intracellular]: symbol C03511
- S-(2-Methylbutanoyl)-dihydrolipoamide [intracellular]: symbol C05118
- Arsenite (E) [extracellular]: symbol CE06697
- L-Histidinol [intracellular]: symbol C00860
- (3R)-3-Hydroxyacyl-CoA [intracellular]: symbol C01086
- 6-Hydroxymelatonin [intracellular]: symbol C05643
- CMP [intracellular]: symbol C00055
- Thiamin monophosphate [intracellular]: symbol C01081
- Adenosine 3',5'-bisphosphate [intracellular]: symbol C00054
- 2-Dehydropantoate [intracellular]: symbol C00966
- Deoxyadenosine (E) [extracellular]: symbol CE00559

This is Gonzalez2010_N_pharaonis_metabolism (BioModels MODEL1011080001).

Publication: PMID 20543878

This is metabolic network reconstruction of Natronomonas pharaonis described in the article
Characterization of growth and metabolism of the haloalkaliphile Natronomonas pharaonis.
Gonzalez O, Oberwinkler T, Mansueto L, Pfeiffer F, Mendoza E, Zimmer R, Oesterhelt D. PLoS Comput Biol. 2010 Jun 3;6(6):e1000799. PMID: 20543878 , DOI: e1000799. doi:10.1371/journal.pcbi.1000799
Abstract:
Natronomonas pharaonis is an archaeon adapted to two extreme conditions: high salt concentration and alkaline pH. It has become one of the model organisms for the study of extremophilic life. Here, we present a genome-scale, manually curated metabolic reconstruction for the microorganism. The reconstruction itself represents a knowledge base of the haloalkaliphile's metabolism and, as such, would greatly assist further investigations on archaeal pathways. In addition, we experimentally determined several parameters relevant to growth, including a characterization of the biomass composition and a quantification of carbon and oxygen consumption. Using the metabolic reconstruction and the experimental data, we formulated a constraints-based model which we used to analyze the behavior of the archaeon when grown on a single carbon source. Results of the analysis include the finding that Natronomonas pharaonis, when grown aerobically on acetate, uses a carbon to oxygen consumption ratio that is theoretically near-optimal with respect to growth and energy production. This supports the hypothesis that, under simple conditions, the microorganism optimizes its metabolism with respect to the two objectives. We also found that the archaeon has a very low carbon efficiency of only about 35%. This inefficiency is probably due to a very low P/O ratio as well as to the other difficulties posed by its extreme environment.
This model was downloaded from the supplemetary materials to the article. To make this file valid SBML, some minor changes had to be done. The reaction Test_sink and empty lists were removed. (part 1 of 6)